Automatic matches of the figure's words to Homo sapiens gene names (unchecked): HMGB1, TLR5, IRF8, TLR2, TLR4, TLR9, CGAS

Caption: The role of PRR in ageing. a Stimulation of TLR5 by a flagellin-fused protein has been shown to effectively extend the lifespan and enhance the health span of mice of both genders. This effect is mediated by an increased surface expression of TLR5 and a subsequent elevation in IL-22 secretion. Additionally, aging diminishes TLR activation by agonists, leading to decreased production of inflammatory cytokines. b Hematopoietic stem cells (HSCs) lacking IRF8 do not respond to CpG, an agonist of TLR9 in mice. In contrast, continuous CpG stimulation not only increases the number of wild-type HSCs but also reduces their ability to form bone marrow colonies in ageing mice. c Extracellular HMGB1 stimulates the release of inflammatory cytokines through the TLR2/4 and NF-κB signaling pathways, thereby enhancing the production of the senescence-associated secretory phenotype (SASP). Blocking TLR2 and TLR4 can alleviate cellular aging and mitigate age-related diseases. d Inhibiting IFN-I response mediated by cGAS activation mitigates aging-associated cognitive decline and dysfunction in neurodegenerative diseases (NDDs) models. This figure is created by BioRender (https://app.biorender.com)
Paper: Pattern recognition receptors: function, regulation and therapeutic potential. Ruochan Chen, et al. Signal Transduct Target Ther. 2025;10(NA). PMC12246121, F14
Pathway figure: PRR in ageing
